Viridiplantae: enzymatic reactions outside pathways, EC 1.10

Source: PlantCyc

Reactions:
- cis-caffeate + dioxygen => (2Z)-3-(3,4-dioxocyclohexa-1,5-dien-1-yl)prop-2-enoate + H2O (EC 1.10.3.1; RXN-8332)
   enzyme: phenolase [Saxifraga stolonifera], gene not recorded; inhibited by hydrogen cyanide, diethyldithiocarbamate, L-ascorbate, 8-hydroxyquinoline; located in chloroplast. Note: The protein was partially purified by isolating and dissolving chloroplasts.
- 4 L-ascorbate + dioxygen + 4 H+ => 4 monodehydroascorbate radical + 2 H2O (EC 1.10.3.3; RXN-3541)
   enzyme: ascorbate oxidase [Cucurbita pepo medullosa], gene not recorded; evidence: PMID 12857842. Note: Ascorbate oxidase is widely distributed and is only present in plants. Its biological role in plants is still not clear. Studies after increasing and reducing of the enzyme activity suggest that it has a positive effect on plant growth. In addition, it has been proposed that the enzyme may be involved in plant defense by modifying the ascorbate level and thus redox state in apoplast.
- 4 benzenediol + dioxygen => 4 benzosemiquinone + 2 H2O (EC 1.10.3.2; LACCASE-RXN)
   enzyme: laccase [Arabidopsis thaliana], encoded by AT5G48100
